deacetoxycephalosporin-C synthase
EC 1.14.20.1
Class: Oxidoreductases > Acting on paired donors, with incorporation or reduction of molecular oxygen > With 2-oxoglutarate as one donor, and the other dehydrogenated
Systematic name: penicillin-N,2-oxoglutarate:oxygen oxidoreductase (ring-expanding)
Also called: DAOCS; penicillin N expandase; DAOC synthase

Reaction:
- penicillin N + 2-oxoglutarate + O2 = deacetoxycephalosporin C + succinate + CO2 + H2O

Reactions in KEGG:
- Penicillin N + 2-Oxoglutarate + Oxygen <=> Deacetoxycephalosporin C + Succinate + CO2 + H2O (R05301)

Substrates:
- penicillin N; 2-oxoglutarate; O2

Products:
- deacetoxycephalosporin C; succinate; CO2; H2O

Pathways:
- Penicillin and cephalosporin biosynthesis (map00311)
- Metabolic pathways (map01100)
- Biosynthesis of secondary metabolites (map01110)

Comment:
- Forms part of the penicillin biosynthesis pathway (for pathway, click here).

Orthologs:
- deacetoxycephalosporin-C synthase (cefE, K12744)

History:
- EC 1.14.20.1 created 2002

References:
- Cantwell C et al. Isolation of deacetoxycephalosporin C from fermentation broths of Penicillium chrysogenum transformants: construction of a new fungal biosynthetic pathway. Proc R Soc Lond B Biol Sci 248:283-9 (1992) PMID:1354366
- Lee HJ et al. Kinetic and crystallographic studies on deacetoxycephalosporin C synthase (DAOCS). J Mol Biol 308:937-48 (2001) PMID:11352583
- Yeh WK et al. Enzymes for epimerization of isopenicillin N, ring expansion of penicillin N, and 3'-hydroxylation of deacetoxycephalosporin C. Function, evolution, refolding, and enzyme engineering. Ann NY Acad Sci 672:396-408 (1992)
- Valegard K et al. Structure of a cephalosporin synthase. Nature 394:805-9 (1998) PMID:9723623
- Dotzlaf JE and Yeh WK. Purification and properties of deacetoxycephalosporin C synthase from recombinant Escherichia coli and its comparison with the native enzyme purified from Streptomyces clavuligerus. J Biol Chem 264:10219-27 (1989) PMID:2656705
